Causal activity model. Organism: Saccharomyces cerevisiae S288C.

1. activity of GLE2 [no data found: GO_REF:0000015]
   part of: septin cytoskeleton organization [PMID 28776765]

Gene products: GLE2

Model: Gle2p involved in septin organization